6,8a-Seco-6,8a-deoxy-5-oxoavermectin ''2b'' aglycone
KEGG compound C11953

[Properties]
Formula: C33H48O8
Exact mass: 572.3349
Mol weight: 572.73

[Reactions]
6,8a-Seco-6,8a-deoxy-5-oxoavermectin ''2b'' aglycone + NADPH + Oxygen <=> 5-Oxoavermectin ''2b'' aglycone + NADP+ + H2O (R06468, EC 1.14.-.-)
2-Methylpropanoyl-CoA + 5 Methylmalonyl-CoA + 7 Malonyl-CoA + 9 NADPH + 9 H+ <=> 6,8a-Seco-6,8a-deoxy-5-oxoavermectin ''2b'' aglycone + 12 CO2 + 13 CoA + 5 H2O + 9 NADP+ (R06482)

[Pathways]
Biosynthesis of 12-, 14- and 16-membered macrolides (map00522)

[Classification]
Lipids > PK  Polyketides > PK04 Macrolides and lactone polyketides

[Cross-references]
PubChem: 14114
ChEBI: 182619
J-GLOBAL: J2.778.506I
